dichlorfop-methyl
Mus musculus, Comparative Toxicogenomics Database, MeSH C012891

Dichlorfop-methyl results in increased expression of mRNA:
- Cyp4a10, Cyp4a14 (PMID 17084873)

Interactions in context:
- dichlorfop-methyl binds to and results in increased activity of PPARA protein (PMID 17084873)
